Organism: Homo sapiens
Location: Membrane; Multi-pass membrane protein (Potential)
General function: Involved in protein binding
Specific function: May be involved in sodium-dependent transport of neutral amino acids or oligopeptides
Domains: XK-related (PF09815)

## Associated metabolites
Sodium

## References
PMID 15489334, PMID 17081983, PMID 8004674, PMID 7737196, PMID 9593744, PMID 11761473, PMID 11961232, PMID 12823753

Protein: Membrane transport protein XK (gene XK, UniProt P51811, HMDBP09097); also called Kell complex 37 kDa component, Kx antigen, XK-related protein 1